MNXR132178: reaction in the MetaNetX namespace

Reaction: 2-butenoic acid (MNXM1107966) + Glycine oxidase (MNXM162839) = Enzyme-ligand complex (MNXM162296)
Not balanced or not checked.
Compounds:
- 2-butenoic acid (MNXM1107966; chebi:17217), C4H6O2, charge 0, SMILES CC=CC(=O)O
- Glycine oxidase (MNXM162839; sabiorkM:29062)
- Enzyme-ligand complex (MNXM162296; sabiorkM:29030)

The same reaction in each source database:
- SABIO-RK 13619: 2-Butenoate + Glycine oxidase = Enzyme-ligand complex
